usp18 (ZFIN:ZDB-GENE-100210-2)
Organism: Danio rerio
Type: Gene Ontology causal activity model

Annotated activities:
- usp18 acts causally upstream of or within cranial skeletal system development [PMID 28450118]
- usp18 has ubiquitin-like protein binding [PMID 28165509]